EC 3.1.8.2, diisopropyl-fluorophosphatase (SABIO-RK enzyme)
Other names: diisopropyl-fluorophosphate fluorohydrolase; DFPase; tabunase; somanase; organophosphorus acid anhydrolase; organophosphate acid anhydrase; OPA anhydrase; diisopropylphosphofluoridase; dialkylfluorophosphatase; diisopropyl phosphorofluoridate hydrolase; isopropylphosphorofluoridase; diisopropylfluorophosphonate dehalogenase
Class: Hydrolases > Acting on ester bonds > Phosphoric triester hydrolases

Reactions measured:
- H2O + Diisopropyl fluorophosphate <-> F- + Diisopropyl phosphate